Target: SHBG
Organism: Homo sapiens
Identifier: P04278
Protein name: Sex hormone-binding globulin

Regulation collected from pathway and interaction resources:
1. HNF4A (Hepatocyte nuclear factor 4-alpha) acts on SHBG [SPIKE; PMID 9852068]
2. HNF4G (Hepatocyte nuclear factor 4-gamma) acts on SHBG [SPIKE; PMID 15574421]
3. Signalling regulators without a cited paper, each activates SHBG: GH1 [Wang]
4. Signalling regulators without a cited paper, each inhibits SHBG: PPARG [Wang]
5. HNF4A (Hepatocyte nuclear factor 4-alpha) induces transcription of SHBG [DoRothEA-A, ExTRI, HOCOMOCO, PAZAR, TRRUST, DoRothEA confidence A; PMID 17992261, 19786070, 22210320, 9852068]
6. USF1 (Upstream stimulatory factor 1) induces transcription of SHBG [ExTRI, NTNU.Curated; PMID 15574421, 21734262]
7. USF2 (Upstream stimulatory factor 2) induces transcription of SHBG [ExTRI, NTNU.Curated; PMID 15574421, 21734262]
8. HNF4G (Hepatocyte nuclear factor 4-gamma) induces transcription of SHBG [DoRothEA-A, TFe, DoRothEA confidence A; PMID 15574421]
9. PPARG (Peroxisome proliferator-activated receptor gamma) represses transcription of SHBG [ExTRI, NTNU.Curated; PMID 19179433]
10. Small molecules without a cited paper, each acts on SHBG: 2478 [CancerDrugsDB]
11. Binding partners, no direction known: SHBG [HINT, HPRD; PMID 15862967, 3702459]

Intercellular roles and location: ecm, extracellular, secreted